pyridoxal phosphatase
KEGG ortholog K07758
Symbol: PDXP
EC: 3.1.3.74

Reactions catalysed:
  Pyridoxal phosphate + H2O <=> Pyridoxal + Orthophosphate (R00173)
  Pyridoxine + Orthophosphate <=> Pyridoxine phosphate + H2O (R01911)
  Pyridoxamine + Orthophosphate <=> Pyridoxamine phosphate + H2O (R02494)

Pathways:
  Vitamin B6 metabolism (map00750)
  Metabolic pathways (map01100)
  Biosynthesis of cofactors (map01240)

Functional classification:
  KEGG Orthology (KO) > Brite Hierarchies > Protein families: metabolism > Protein phosphatases and associated proteins
  Enzymes > 3. Hydrolases > 3.1  Acting on ester bonds > 3.1.3  Phosphoric-monoester hydrolases > 3.1.3.74  pyridoxal phosphatase
  Protein phosphatases and associated proteins > HAD phosphatases > Other HAD phosphatases

Genes in model organisms:
  Homo sapiens (human): PDXP
  Mus musculus (house mouse): Pdxp
  Rattus norvegicus (rat): Pdxp
  Danio rerio (zebrafish): pdxp

Cross-references:
  GO: 0033883

References:
  Gohla A et al. Chronophin, a novel HAD-type serine protein phosphatase, regulates cofilin-dependent actin dynamics. Nat Cell Biol 7:21-9 (2005) doi:10.1038/ncb1201
